Pathway: 1-deoxy-D-xylulose 5-phosphate biosynthesis
Organism: Gloeobacter violaceus (strain ATCC 29082 / PCC 7421)

Class: Metabolic intermediate biosynthesis

Sub-pathway: 1-deoxy-D-xylulose 5-phosphate from D-glyceraldehyde 3-phosphate and pyruvate
Step 1 of 1: 1-deoxy-D-xylulose-5-phosphate synthase, gene dxs (gll0194), UniProt Q7NP63, EC 2.2.1.7
  D-glyceraldehyde 3-phosphate + pyruvate + H(+) = 1-deoxy-D-xylulose 5-phosphate + CO2 [RHEA:12605]
  Cofactors: Mg(2+), thiamine diphosphate
  Evidence for the pathway: by sequence model
